# Ubiquitin carboxyl-terminal hydrolase (gene USP33, UniProt A6QNM7, BMDBP01065)

Organism: Bos taurus
Type: enzyme
EC: 3.4.19.12
General function: Involved in cysteine-type peptidase activity
Specific function: Ubiquitin C-terminal thioester + H(2)O = ubiquitin + a thiol

## Associated metabolites
Zinc